A drug

[Properties]
Formula: C9H9Cl2N3. HCl
Exact mass: 264.9940
Mol weight: 266.55

[Efficacy]
Antihypertensive, alpha2-Adrenergic receptor agonist

[Diseases]
Hypertension

[Targets]
ADRA2

[Pathways of the targets]
cGMP-PKG signaling pathway (hsa04022)
Neuroactive ligand-receptor interaction (hsa04080)

[Class]
Cardiovascular agent
DG01738  Centrally-acting antiadrenergic
DG01456  Adrenergic receptor agonist
DG01450  alpha-Adrenergic receptor agonist
DG01449  alpha2-Adrenergic receptor agonist
DG03231  Antihypertensive

This drug is Clonidine hydrochloride (JP19/USP).
KEGG drug D00604
Also called: Nexiclon (TN); Kapvay (TN); Duraclon (TN); Catapres (TN)

[Products]
CLONIDINE (Ingenus Pharmaceuticals), CLONIDINE (PALMETTO PHARMACEUTICALS), CLONIDINE (TruPharma), CLONIDINE (XGen Pharmaceuticals DJB), CLONIDINE HCI (HF Acquisition Co LLC), CLONIDINE HYDROCHLORIDE (A-S Medication Solutions), CLONIDINE HYDROCHLORIDE (A-S Medication Solutions), CLONIDINE HYDROCHLORIDE (A-S Medication Solutions), CLONIDINE HYDROCHLORIDE (A-S Medication Solutions), CLONIDINE HYDROCHLORIDE (A-S Medication Solutions), CLONIDINE HYDROCHLORIDE (A-S Medication Solutions), CLONIDINE HYDROCHLORIDE (A-S Medication Solutions), CLONIDINE HYDROCHLORIDE (Actavis Pharma), CLONIDINE HYDROCHLORIDE (Actavis Pharma), CLONIDINE HYDROCHLORIDE (Ajanta Pharma USA), CLONIDINE HYDROCHLORIDE (Alembic Pharmaceuticals Limited), CLONIDINE HYDROCHLORIDE (Alembic Pharmaceuticals), CLONIDINE HYDROCHLORIDE (American Health Packaging), CLONIDINE HYDROCHLORIDE (American Health Packaging), CLONIDINE HYDROCHLORIDE (Aphena Pharma Solutions - Tennessee), CLONIDINE HYDROCHLORIDE (Aphena Pharma Solutions - Tennessee), CLONIDINE HYDROCHLORIDE (Asclemed USA), CLONIDINE HYDROCHLORIDE (Asclemed USA), CLONIDINE HYDROCHLORIDE (Aurobindo Pharma Limited), CLONIDINE HYDROCHLORIDE (AvPAK), CLONIDINE HYDROCHLORIDE (BluePoint Laboratories), CLONIDINE HYDROCHLORIDE (BluePoint Laboratories), CLONIDINE HYDROCHLORIDE (Bryant Ranch Prepack), CLONIDINE HYDROCHLORIDE (Bryant Ranch Prepack), CLONIDINE HYDROCHLORIDE (Bryant Ranch Prepack), CLONIDINE HYDROCHLORIDE (Bryant Ranch Prepack), CLONIDINE HYDROCHLORIDE (Bryant Ranch Prepack), CLONIDINE HYDROCHLORIDE (Bryant Ranch Prepack), CLONIDINE HYDROCHLORIDE (Bryant Ranch Prepack), CLONIDINE HYDROCHLORIDE (Bryant Ranch Prepack), CLONIDINE HYDROCHLORIDE (Bryant Ranch Prepack), CLONIDINE HYDROCHLORIDE (Bryant Ranch Prepack), CLONIDINE HYDROCHLORIDE (Bryant Ranch Prepack), CLONIDINE HYDROCHLORIDE (Bryant Ranch Prepack), CLONIDINE HYDROCHLORIDE (Bryant Ranch Prepack), CLONIDINE HYDROCHLORIDE (Bryant Ranch Prepack), CLONIDINE HYDROCHLORIDE (Bryant Ranch Prepack), CLONIDINE HYDROCHLORIDE (Bryant Ranch Prepack), CLONIDINE HYDROCHLORIDE (Bryant Ranch Prepack), CLONIDINE HYDROCHLORIDE (Bryant Ranch Prepack), CLONIDINE HYDROCHLORIDE (Bryant Ranch Prepack), CLONIDINE HYDROCHLORIDE (Bryant Ranch Prepack), CLONIDINE HYDROCHLORIDE (Bryant Ranch Prepack), CLONIDINE HYDROCHLORIDE (Bryant Ranch Prepack), CLONIDINE HYDROCHLORIDE (Bryant Ranch Prepack), CLONIDINE HYDROCHLORIDE (Bryant Ranch Prepack), CLONIDINE HYDROCHLORIDE (Cardinal Health 107), CLONIDINE HYDROCHLORIDE (Cardinal Health 107), CLONIDINE HYDROCHLORIDE (Coupler LLC), CLONIDINE HYDROCHLORIDE (DirectRX), CLONIDINE HYDROCHLORIDE (Hikma Pharmaceuticals USA), CLONIDINE HYDROCHLORIDE (Lupin Pharmaceuticals), CLONIDINE HYDROCHLORIDE (Major Pharmaceuticals), CLONIDINE HYDROCHLORIDE (Method Pharmaceuticals), CLONIDINE HYDROCHLORIDE (NCS HealthCare of KY), CLONIDINE HYDROCHLORIDE (NCS HealthCare of KY), CLONIDINE HYDROCHLORIDE (NCS HealthCare of KY), CLONIDINE HYDROCHLORIDE (Northwind Health Company), CLONIDINE HYDROCHLORIDE (Northwind Health Company), CLONIDINE HYDROCHLORIDE (Northwind Health Company), CLONIDINE HYDROCHLORIDE (Northwind Health Company), CLONIDINE HYDROCHLORIDE (Northwind Health Company), CLONIDINE HYDROCHLORIDE (Northwind Health Company), CLONIDINE HYDROCHLORIDE (Northwind Health Company), CLONIDINE HYDROCHLORIDE (NuCare Pharmaceuticals), CLONIDINE HYDROCHLORIDE (NuCare Pharmaceuticals), CLONIDINE HYDROCHLORIDE (NuCare Pharmaceuticals), CLONIDINE HYDROCHLORIDE (NuCare Pharmaceuticals), CLONIDINE HYDROCHLORIDE (NuCare Pharmaceuticals), CLONIDINE HYDROCHLORIDE (NuCare Pharmaceuticals), CLONIDINE HYDROCHLORIDE (NuCare Pharmaceuticals), CLONIDINE HYDROCHLORIDE (NuCare Pharmaceuticals), CLONIDINE HYDROCHLORIDE (PD-Rx Pharmaceuticals), CLONIDINE HYDROCHLORIDE (PD-Rx Pharmaceuticals), CLONIDINE HYDROCHLORIDE (PD-Rx Pharmaceuticals), CLONIDINE HYDROCHLORIDE (PD-Rx Pharmaceuticals), CLONIDINE HYDROCHLORIDE (Preferred Pharmaceuticals), CLONIDINE HYDROCHLORIDE (Preferred Pharmaceuticals), CLONIDINE HYDROCHLORIDE (Preferred Pharmaceuticals), CLONIDINE HYDROCHLORIDE (Preferred Pharmaceuticals), CLONIDINE HYDROCHLORIDE (Proficient Rx LP), CLONIDINE HYDROCHLORIDE (Proficient Rx LP), CLONIDINE HYDROCHLORIDE (Proficient Rx LP), CLONIDINE HYDROCHLORIDE (Proficient Rx LP), CLONIDINE HYDROCHLORIDE (Proficient Rx LP), CLONIDINE HYDROCHLORIDE (Proficient Rx LP), CLONIDINE HYDROCHLORIDE (REMEDYREPACK), CLONIDINE HYDROCHLORIDE (REMEDYREPACK), CLONIDINE HYDROCHLORIDE (REMEDYREPACK), CLONIDINE HYDROCHLORIDE (REMEDYREPACK), CLONIDINE HYDROCHLORIDE (REMEDYREPACK), CLONIDINE HYDROCHLORIDE (REMEDYREPACK), CLONIDINE HYDROCHLORIDE (REMEDYREPACK), CLONIDINE HYDROCHLORIDE (Redpharm Drug), CLONIDINE HYDROCHLORIDE (ST. MARY'S MEDICAL PARK PHARMACY), CLONIDINE HYDROCHLORIDE (Solco Healthcare LLC), CLONIDINE HYDROCHLORIDE (Solco Healthcare LLC), CLONIDINE HYDROCHLORIDE (Somerset Therapeutics), CLONIDINE HYDROCHLORIDE (St. Mary's Medical Park Pharmacy), CLONIDINE HYDROCHLORIDE (TruPharma), CLONIDINE HYDROCHLORIDE (Unichem Pharmaceuticals (USA)), CLONIDINE HYDROCHLORIDE (VERITYRX), CLONIDINE HYDROCHLORIDE (VERITYRX), CLONIDINE HYDROCHLORIDE (Xiamen LP Pharmaceutical)

[Classification]
Anatomical Therapeutic Chemical (ATC) classification > C CARDIOVASCULAR SYSTEM > C02 ANTIHYPERTENSIVES > C02A ANTIADRENERGIC AGENTS, CENTRALLY ACTING > C02AC Imidazoline receptor agonists > C02AC01 Clonidine
Anatomical Therapeutic Chemical (ATC) classification > N NERVOUS SYSTEM > N02 ANALGESICS > N02C ANTIMIGRAINE PREPARATIONS > N02CX Other antimigraine preparations > N02CX02 Clonidine
Anatomical Therapeutic Chemical (ATC) classification > S SENSORY ORGANS > S01 OPHTHALMOLOGICALS > S01E ANTIGLAUCOMA PREPARATIONS AND MIOTICS > S01EA Sympathomimetics in glaucoma therapy > S01EA04 Clonidine
USP drug classification > Antineoplastics > Antineoplastic Adjuncts/Mitigators > Clonidine
USP drug classification > Cardiovascular Agents > Alpha-adrenergic Agonists > Clonidine
USP drug classification > Central Nervous System Agents > Attention Deficit Hyperactivity Disorder Agents, Non-amphetamines > Clonidine
Therapeutic category of drugs in Japan > 2  Agents affecting individual organs > 21  Cardiovascular agents > 214  Antihypertensives > 2149  Others
Drug groups > Cardiovascular agent > DG01738  Centrally-acting antiadrenergic > DG00249  Clonidine
Drug groups > Cardiovascular agent > DG01456  Adrenergic receptor agonist > DG01450  alpha-Adrenergic receptor agonist > DG01449  alpha2-Adrenergic receptor agonist > DG00249  Clonidine
Drug groups > Cardiovascular agent > DG03231  Antihypertensive > DG00249  Clonidine
Drug classes > Cardiovascular agent > DG03231  Antihypertensive
Target-based classification of drugs > G Protein-coupled receptors > Rhodopsin family > Adrenaline > ADRA2
Drugs listed in the Japanese Pharmacopoeia > Chemicals

[Comment]
Imidazoline derivative
Therapeutic category: 2149
ATC code: C02AC01 N02CX02 S01EA04
Chemical structure group: DG00249
Product (DG00249): D00281<US> D00604<JP/US>

[Cross-references]
CAS: 4205-91-8
PubChem: 7847670
ChEBI: 3758
LigandBox: D00604
NIKKAJI: J237.323H
